GMP biosynthesis in Pyrococcus horikoshii (strain ATCC 700860 / DSM 12428 / JCM 9974 / NBRC 100139 / OT-3)

Class: Purine metabolism

Sub-pathway: GMP from XMP (L-Gln route)
Step 1 of 1: GMP synthase [glutamine-hydrolyzing] subunit A, gene guaAA (PH1346), UniProt O59071, EC 6.3.5.2
  XMP + L-glutamine + ATP + H2O = GMP + L-glutamate + AMP + diphosphate + 2 H(+) [RHEA:11680]
  Evidence for the pathway: by sequence model
Step 1 of 1: GMP synthase [glutamine-hydrolyzing] subunit B, gene guaAB (PH1347), UniProt O59072, EC 6.3.5.2
  XMP + L-glutamine + ATP + H2O = GMP + L-glutamate + AMP + diphosphate + 2 H(+) [RHEA:11680]
  Function: Catalyzes the synthesis of GMP from XMP.
